Pathway figure: N-glycosylation pathways and end products in piroplasmids
Paper: N-Glycosylation in Piroplasmids: Diversity within Simplicity. Monica Florin-Christensen, et al. Pathogens. 2021 Jan;10(1):50. PMC7826898, F1

Caption: N-glycosylation pathways and end products in piroplasmids. (A) Predicted pathway for the N-glycosylation of an exported protein in Theileria equi and Cytauxzoon felis: (1) Synthesis of dol-P-NAcGlc by Alg7; (2) synthesis of dol-P-P-(NAcGlc)2 by Alg13/Alg14 (both processes occur at the cytoplasmic leaflet of the rough endoplasmic reticulum (RER) membrane and utilize UDP-NAcGlc as sugar donor); (3) synthesis of dol-P-P-(NAcGlc)2-Man by Alg1; (4) flipping to the luminal leaflet of the RER by a flippase; (5) transfer of (NAcGlc)2 to a signal peptide-bearing nascent protein by oligosaccharyl transferase activity (OST); (6) cleavage of signal peptide liberating the recently synthesized N-glycosylated protein (green); (7) dephosphorylation of dol-P-P to dol-P; (8) flipping of dol-P to the cytoplasmic leaflet of the RER for reuse. Babesia s.s. lack step 3, while Theileria s.s. and B. microti lack steps 3 and 5. SP: Signal peptide. (B) End products resulting from three different N-glycosylation enzyme sets: dol-P-P-(NAcGlc)2, and (NAcGlc)2 or Man-(NAcGlc)2 modifying a protein. (C) graphical references.
